One subsystem of OptFlux repository model iCA1273, a genome-scale metabolic model of an organism that the file does not name: 255 reactions and 6 genes (part 2 of 2).

126. glycolate transport via diffusion extracellular to periplasm
   Glycolate [extra_organism] ⇌ Glycolate [periplasm]
   Genes: ECW_m0355 or ECW_m1039 or ECW_m1509 or ECW_m2416

127. glycerol transport via diffusion extracellular to periplasm
   Glycerol [extra_organism] ⇌ Glycerol [periplasm]
   Genes: ECW_m0355 or ECW_m1039 or ECW_m1509 or ECW_m2416

128. Glycine transport via diffusion extracellular to periplasm
   Glycine [extra_organism] ⇌ Glycine [periplasm]
   Genes: ECW_m0355 or ECW_m1039 or ECW_m1509 or ECW_m2416

129. GMP transport via diffusion extracellular to periplasm
   GMP [extra_organism] ⇌ GMP [periplasm]
   Genes: ECW_m0355 or ECW_m1039 or ECW_m1509 or ECW_m2416

130. guanosine transport via diffusion extracellular to periplasm
   Guanosine [extra_organism] ⇌ Guanosine [periplasm]
   Genes: ECW_m0355 or ECW_m1039 or ECW_m1509 or ECW_m2416

131. glutathione ox transport via diffusion extracellular to periplasm
   Oxidized glutathione [extra_organism] ⇌ Oxidized glutathione [periplasm]
   Genes: ECW_m0355 or ECW_m1039 or ECW_m1509 or ECW_m2416

132. glutathione transport via diffusion extracellular to periplasm
   Reduced glutathione [extra_organism] ⇌ Reduced glutathione [periplasm]
   Genes: ECW_m0355 or ECW_m1039 or ECW_m1509 or ECW_m2416

133. GTP transport via diffusion extracellular to periplasm
   GTP [extra_organism] ⇌ GTP [periplasm]
   Genes: ECW_m0355 or ECW_m1039 or ECW_m1509 or ECW_m2416

134. hydrogen peroxide transport via diffusion external
   Hydrogen peroxide [extra_organism] ⇌ Hydrogen peroxide [periplasm]
   Genes: ECW_m0355 or ECW_m1039 or ECW_m1509 or ECW_m2416

135. h2s transport via diffusion extracellular to periplasm
   Hydrogen sulfide [extra_organism] ⇌ Hydrogen sulfide [periplasm]
   Genes: ECW_m0355 or ECW_m1039 or ECW_m1509 or ECW_m2416

136. hydrogen transport via diffusion extracellular to periplasm
   H2 [extra_organism] ⇌ H2 [periplasm]
   Genes: ECW_m0355 or ECW_m1039 or ECW_m1509 or ECW_m2416

137. 3 hydroxycinnamic acid transport via diffusion extracellular to periplasm
   3 hydroxycinnamic acid [extra_organism] ⇌ 3 hydroxycinnamic acid [periplasm]
   Genes: ECW_m0355 or ECW_m1039 or ECW_m1509 or ECW_m2416

138. mercury Hg2 transport via diffusion extracellular to periplasm
   Hg2+ [extra_organism] ⇌ Hg2+ [periplasm]
   Genes: ECW_m0355 or ECW_m1039 or ECW_m1509 or ECW_m2416

139. L histidine transport via diffusion extracellular to periplasm
   L Histidine [extra_organism] ⇌ L Histidine [periplasm]
   Genes: ECW_m0355 or ECW_m1039 or ECW_m1509 or ECW_m2416

140. L homoserine transport via diffusion extracellular to periplasm
   L Homoserine [extra_organism] ⇌ L Homoserine [periplasm]
   Genes: ECW_m0355 or ECW_m1039 or ECW_m1509 or ECW_m2416

141. 3 3 hydroxyphenyl propionate transport via diffusion extracellular to periplasm
   3 3 hydroxy phenyl propionate [extra_organism] ⇌ 3 3 hydroxy phenyl propionate [periplasm]
   Genes: ECW_m0355 or ECW_m1039 or ECW_m1509 or ECW_m2416

142. Hexanoate transport via diffusion extracellular to periplasm
   Hexanoate n C6 0 [extra_organism] ⇌ Hexanoate n C6 0 [periplasm]
   Genes: ECW_m0355 or ECW_m1039 or ECW_m1509 or ECW_m2416

143. Hypoxanthine transport via diffusion extracellular to periplasm
   Hypoxanthine [extra_organism] ⇌ Hypoxanthine [periplasm]
   Genes: ECW_m0355 or ECW_m1039 or ECW_m1509 or ECW_m2416

144. proton transport via diffusion extracellular to periplasm
   H+ [extra_organism] ⇌ H+ [periplasm]
   Genes: ECW_m1039 or ECW_m1509 or ECW_m2416 or ECW_m0355

145. L idonate transport via diffusion extracellular to periplasm
   L Idonate [extra_organism] ⇌ L Idonate [periplasm]
   Genes: ECW_m0355 or ECW_m1039 or ECW_m1509 or ECW_m2416

146. L isoleucine transport via diffusion extracellular to periplasm
   L Isoleucine [extra_organism] ⇌ L Isoleucine [periplasm]
   Genes: ECW_m0355 or ECW_m1039 or ECW_m1509 or ECW_m2416

147. IMP transport via diffusion extracellular to periplasm
   IMP [extra_organism] ⇌ IMP [periplasm]
   Genes: ECW_m0355 or ECW_m1039 or ECW_m1509 or ECW_m2416

148. Indole transport via diffusion extracellular to periplasm
   Indole [extra_organism] ⇌ Indole [periplasm]
   Genes: ECW_m0355 or ECW_m1039 or ECW_m1509 or ECW_m2416

149. inositol transport via diffusion extracellular to periplasm
   myo Inositol [extra_organism] ⇌ myo Inositol [periplasm]
   Genes: ECW_m0355 or ECW_m1039 or ECW_m1509 or ECW_m2416

150. isethionate transport via diffusion extracellular to periplasm
   Isethionic acid [extra_organism] ⇌ Isethionic acid [periplasm]
   Genes: ECW_m0355 or ECW_m1039 or ECW_m1509 or ECW_m2416

151. potassium transport via diffusion extracellular to periplasm
   potassium [extra_organism] ⇌ potassium [periplasm]
   Genes: ECW_m0355 or ECW_m1039 or ECW_m1509 or ECW_m2416

152. Lactose transport via diffusion extracellular to periplasm
   Lactose [extra_organism] ⇌ Lactose [periplasm]
   Genes: ECW_m0355 or ECW_m1039 or ECW_m1509 or ECW_m2416

153. L leucine transport via diffusion extracellular to periplasm
   L Leucine [extra_organism] ⇌ L Leucine [periplasm]
   Genes: ECW_m0355 or ECW_m1039 or ECW_m1509 or ECW_m2416

154. L lysine transport via diffusion extracellular to periplasm
   L Lysine [extra_organism] ⇌ L Lysine [periplasm]
   Genes: ECW_m0355 or ECW_m1039 or ECW_m1509 or ECW_m2416

155. L Lyxose transport via diffusion extracellular to periplasm
   L Lyxose [extra_organism] ⇌ L Lyxose [periplasm]
   Genes: ECW_m0355 or ECW_m1039 or ECW_m1509 or ECW_m2416

156. L lactate transport via diffusion extracellular to periplasm
   L Lactate [extra_organism] ⇌ L Lactate [periplasm]
   Genes: ECW_m0355 or ECW_m1039 or ECW_m1509 or ECW_m2416

157. D Malate transport via diffusion extracellular to periplasm
   D Malate [extra_organism] ⇌ D Malate [periplasm]
   Genes: ECW_m1509 or ECW_m1039 or ECW_m2416 or ECW_m0355

158. Malate transport via diffusion extracellular to periplasm
   L Malate [extra_organism] ⇌ L Malate [periplasm]
   Genes: ECW_m0355 or ECW_m1039 or ECW_m1509 or ECW_m2416

159. Mannose 6 phosphate transport via diffusion extracellular to periplasm
   D Mannose 6 phosphate [extra_organism] ⇌ D Mannose 6 phosphate [periplasm]
   Genes: ECW_m0355 or ECW_m1039 or ECW_m1509 or ECW_m2416

160. 2 O alpha mannosyl D glycerate transport via diffusion extracellular to periplasm
   2 alpha D Mannosyl D glycerate [extra_organism] ⇌ 2 alpha D Mannosyl D glycerate [periplasm]
   Genes: ECW_m0355 or ECW_m1039 or ECW_m1509 or ECW_m2416

161. D mannose transport via diffusion extracellular to periplasm
   D Mannose [extra_organism] ⇌ D Mannose [periplasm]
   Genes: ECW_m0355 or ECW_m1039 or ECW_m1509 or ECW_m2416

162. melibiose transport via diffusion extracellular to periplasm
   Melibiose [extra_organism] ⇌ Melibiose [periplasm]
   Genes: ECW_m0355 or ECW_m1039 or ECW_m1509 or ECW_m2416

163. D methionine transport via diffusion extracellular to periplasm
   D Methionine [extra_organism] ⇌ D Methionine [periplasm]
   Genes: ECW_m1509 or ECW_m2416 or ECW_m0355 or ECW_m1039

164. L methionine S oxide diffusion extracellular
   L Methionine Sulfoxide [extra_organism] ⇌ L Methionine Sulfoxide [periplasm]
   Genes: ECW_m0355 or ECW_m1039 or ECW_m1509 or ECW_m2416

165. L methionine R oxide diffusion extracellular
   L methionine R sulfoxide [extra_organism] ⇌ L methionine R sulfoxide [periplasm]
   Genes: ECW_m0355 or ECW_m1039 or ECW_m1509 or ECW_m2416

166. L methionine transport via diffusion extracellular to periplasm
   L Methionine [extra_organism] ⇌ L Methionine [periplasm]
   Genes: ECW_m0355 or ECW_m1039 or ECW_m1509 or ECW_m2416

167. magnesium Mg2 transport via diffusion extracellular to periplasm
   magnesium [extra_organism] ⇌ magnesium [periplasm]
   Genes: ECW_m0355 or ECW_m1039 or ECW_m1509 or ECW_m2416

168. S methyl L methionine transport via diffusion extracellular to periplasm
   S Methyl L methionine [extra_organism] ⇌ S Methyl L methionine [periplasm]
   Genes: ECW_m0355 or ECW_m1039 or ECW_m1509 or ECW_m2416

169. mannitol transport via diffusion extracellular to periplasm
   D Mannitol [extra_organism] ⇌ D Mannitol [periplasm]
   Genes: ECW_m0355 or ECW_m1039 or ECW_m1509 or ECW_m2416

170. Manganese Mn2 transport via diffusion extracellular to periplasm
   Mn2+ [extra_organism] ⇌ Mn2+ [periplasm]
   Genes: ECW_m0355 or ECW_m1039 or ECW_m1509 or ECW_m2416

171. molybdate transport via diffusion extracellular to periplasm
   Molybdate [extra_organism] ⇌ Molybdate [periplasm]
   Genes: ECW_m0355 or ECW_m1039 or ECW_m1509 or ECW_m2416

172. methanesulfonate transport via diffusion extracellular to periplasm
   methanesulfonate [extra_organism] ⇌ methanesulfonate [periplasm]
   Genes: ECW_m0355 or ECW_m1039 or ECW_m1509 or ECW_m2416

173. nitrious oxide transport via diffusion extracellular to periplasm
   Nitrous oxide [extra_organism] ⇌ Nitrous oxide [periplasm]
   Genes: ECW_m0355 or ECW_m1039 or ECW_m1509 or ECW_m2416

174. Nicotinic acid transport via diffusion extracellular to periplasm
   Nicotinate [extra_organism] ⇌ Nicotinate [periplasm]
   Genes: ECW_m0355 or ECW_m1039 or ECW_m1509 or ECW_m2416

175. sodium transport via diffusion extracellular to periplasm
   Sodium [extra_organism] ⇌ Sodium [periplasm]
   Genes: ECW_m0355 or ECW_m1039 or ECW_m1509 or ECW_m2416

176. ammonia transport via diffusion extracellular to periplasm
   Ammonium [extra_organism] ⇌ Ammonium [periplasm]
   Genes: ECW_m0355 or ECW_m1039 or ECW_m1509 or ECW_m2416

177. nickel transport via diffusion extracellular to periplasm
   nickel [extra_organism] ⇌ nickel [periplasm]
   Genes: ECW_m0355 or ECW_m1039 or ECW_m1509 or ECW_m2416

178. NMN transport via diffusion extracellular to periplasm
   NMN [extra_organism] ⇌ NMN [periplasm]
   Genes: ECW_m0355 or ECW_m1039 or ECW_m1509 or ECW_m2416

179. nitrite transport via diffusion extracellular to periplasm
   Nitrite [extra_organism] ⇌ Nitrite [periplasm]
   Genes: ECW_m0355 or ECW_m1039 or ECW_m1509 or ECW_m2416

180. nitrate transport via diffusion extracellular to periplasm
   Nitrate [extra_organism] ⇌ Nitrate [periplasm]
   Genes: ECW_m0355 or ECW_m1039 or ECW_m2416 or ECW_m1509

181. nitric oxide transport via diffusion extracellular to periplasm
   Nitric oxide NO [extra_organism] ⇌ Nitric oxide NO [periplasm]
   Genes: ECW_m0355 or ECW_m1039 or ECW_m1509 or ECW_m2416

182. superoxide anion transport via diffusion extracellular to periplasm
   Superoxide anion [extra_organism] ⇌ Superoxide anion [periplasm]
   Genes: ECW_m0355 or ECW_m1039 or ECW_m1509 or ECW_m2416

183. oxygen transport via diffusion extracellular to periplasm
   O2 [extra_organism] ⇌ O2 [periplasm]
   Genes: ECW_m0355 or ECW_m1039 or ECW_m1509 or ECW_m2416

184. Octanoate transport via diffusion extracellular to periplasm
   octanoate n C8 0 [extra_organism] ⇌ octanoate n C8 0 [periplasm]
   Genes: ECW_m0355 or ECW_m1039 or ECW_m1509 or ECW_m2416

185. ornithine transport via diffusion extracellular to periplasm
   Ornithine [extra_organism] ⇌ Ornithine [periplasm]
   Genes: ECW_m0355 or ECW_m1039 or ECW_m1509 or ECW_m2416

186. Orotate transport via diffusion extracellular to periplasm
   Orotate [extra_organism] ⇌ Orotate [periplasm]
   Genes: ECW_m1509 or ECW_m1039 or ECW_m0355 or ECW_m2416

187. phenethylacetaldehyde transport via diffusion extracellular to periplasm
   Phenylacetaldehyde [extra_organism] ⇌ Phenylacetaldehyde [periplasm]
   Genes: ECW_m0355 or ECW_m1039 or ECW_m1509 or ECW_m2416

188. phenethylamine transport via diffusion extracellular to periplasm
   Phenethylamine [extra_organism] ⇌ Phenethylamine [periplasm]
   Genes: ECW_m0355 or ECW_m1039 or ECW_m1509 or ECW_m2416

189. L phenylalanine transport via diffusion extracellular to periplasm
   L Phenylalanine [extra_organism] ⇌ L Phenylalanine [periplasm]
   Genes: ECW_m0355 or ECW_m1039 or ECW_m1509 or ECW_m2416

190. phosphate transport via diffusion extracellular to periplasm
   Phosphate [extra_organism] ⇌ Phosphate [periplasm]
   Genes: ECW_m0355 or ECW_m1039 or ECW_m1509 or ECW_m2416

191. Pantothenate transport via diffusion extracellular to periplasm
   R Pantothenate [extra_organism] ⇌ R Pantothenate [periplasm]
   Genes: ECW_m0355 or ECW_m1039 or ECW_m1509 or ECW_m2416

192. propanal transport via diffusion extracellular to periplasm
   Propanal [extra_organism] ⇌ Propanal [periplasm]
   Genes: ECW_m0355 or ECW_m1039 or ECW_m1509 or ECW_m2416

193. propionate transport via diffusion
   Propionate n C3 0 [extra_organism] ⇌ Propionate n C3 0 [periplasm]
   Genes: ECW_m1509 or ECW_m1039 or ECW_m2416 or ECW_m0355

194. 3 phenylpropionate transport via diffusion extracellular to periplasm
   Phenylpropanoate [extra_organism] ⇌ Phenylpropanoate [periplasm]
   Genes: ECW_m0355 or ECW_m1039 or ECW_m1509 or ECW_m2416

195. Phosphonate transport via diffusion extracellular to periplasm
   Phosphonate [extra_organism] ⇌ Phosphonate [periplasm]
   Genes: ECW_m0355 or ECW_m1039 or ECW_m1509 or ECW_m2416

196. L Prolinylglycine transport via diffusion extracellular to periplasm
   L Prolinylglycine [extra_organism] ⇌ L Prolinylglycine [periplasm]
   Genes: ECW_m0355 or ECW_m1039 or ECW_m1509 or ECW_m2416

197. L proline transport via diffusion extracellular to periplasm
   L Proline [extra_organism] ⇌ L Proline [periplasm]
   Genes: ECW_m0355 or ECW_m1039 or ECW_m1509 or ECW_m2416

198. psicoselysine transporter via diffusion extracellular
   psicoselysine [extra_organism] ⇌ psicoselysine [periplasm]
   Genes: ECW_m2416 or ECW_m1509 or ECW_m0355 or ECW_m1039

199. phospho L serine transport via diffusion extracellular to periplasm
   O Phospho L serine [extra_organism] ⇌ O Phospho L serine [periplasm]
   Genes: ECW_m0355 or ECW_m1039 or ECW_m1509 or ECW_m2416

200. putrescine transport via diffusion extracellular to periplasm
   Putrescine [extra_organism] ⇌ Putrescine [periplasm]
   Genes: ECW_m0355 or ECW_m1039 or ECW_m1509 or ECW_m2416

201. pyruvate transport via diffusion extracellular to periplasm
   Pyruvate [extra_organism] ⇌ Pyruvate [periplasm]
   Genes: ECW_m0355 or ECW_m1039 or ECW_m1509 or ECW_m2416

202. Ribose 5 phosphate transport via diffusion extracellular to periplasm
   alpha D Ribose 5 phosphate [extra_organism] ⇌ alpha D Ribose 5 phosphate [periplasm]
   Genes: ECW_m0355 or ECW_m1039 or ECW_m1509 or ECW_m2416

203. ribose transport via diffusion extracellular to periplasm
   D Ribose [extra_organism] ⇌ D Ribose [periplasm]
   Genes: ECW_m0355 or ECW_m1039 or ECW_m1509 or ECW_m2416

204. L rhamnose transport via diffusion extracellular to periplasm
   L Rhamnose [extra_organism] ⇌ L Rhamnose [periplasm]
   Genes: ECW_m0355 or ECW_m1039 or ECW_m1509 or ECW_m2416

205. D sorbitol transport via diffusion extracellular to periplasm
   D Sorbitol [extra_organism] ⇌ D Sorbitol [periplasm]
   Genes: ECW_m0355 or ECW_m1039 or ECW_m1509 or ECW_m2416

206. L serine transport via diffusion extracellular to periplasm
   L Serine [extra_organism] ⇌ L Serine [periplasm]
   Genes: ECW_m0355 or ECW_m1039 or ECW_m1509 or ECW_m2416

207. shikimate transport via diffusion extracellular to periplasm
   Shikimate [extra_organism] ⇌ Shikimate [periplasm]
   Genes: ECW_m0355 or ECW_m1039 or ECW_m1509 or ECW_m2416

208. SO2 transport via diffusion extracellular to periplasm
   sulfur dioxide [extra_organism] ⇌ sulfur dioxide [periplasm]
   Genes: ECW_m0355 or ECW_m1039 or ECW_m1509 or ECW_m2416

209. sulfite transport via diffusion extracellular to periplasm
   Sulfite [extra_organism] ⇌ Sulfite [periplasm]
   Genes: ECW_m1509 or ECW_m2416 or ECW_m0355 or ECW_m1039

210. sulfate transport via diffusion extracellular to periplasm
   Sulfate [extra_organism] ⇌ Sulfate [periplasm]
   Genes: ECW_m0355 or ECW_m1039 or ECW_m1509 or ECW_m2416

211. spermidine transport via diffusion extracellular to periplasm
   Spermidine [extra_organism] ⇌ Spermidine [periplasm]
   Genes: ECW_m0355 or ECW_m1039 or ECW_m1509 or ECW_m2416

212. succinate transport via diffusion extracellular to periplasm
   Succinate [extra_organism] ⇌ Succinate [periplasm]
   Genes: ECW_m0355 or ECW_m1039 or ECW_m1509 or ECW_m2416

213. sucrose transport transport via diffusion extracellular to periplasm
   Sucrose [extra_organism] ⇌ Sucrose [periplasm]
   Genes: ECW_m0355 or ECW_m1039 or ECW_m1509 or ECW_m2416

214. sucrose transport via permease
   Sucrose [periplasm] → Sucrose [cytosol]
   Genes: ECW_m2594

215. sulfoaceate transport via diffusion extracellular to periplasm
   sulfoacetate [extra_organism] ⇌ sulfoacetate [periplasm]
   Genes: ECW_m0355 or ECW_m1039 or ECW_m1509 or ECW_m2416

216. Tartrate transport via diffusion extracellular to periplasm
   L tartrate [extra_organism] ⇌ L tartrate [periplasm]
   Genes: ECW_m0355 or ECW_m1039 or ECW_m1509 or ECW_m2416

217. taurine transport via diffusion extracellular to periplasm
   Taurine [extra_organism] ⇌ Taurine [periplasm]
   Genes: ECW_m0355 or ECW_m1039 or ECW_m1509 or ECW_m2416

218. Thiocyanate transport via diffusion extracellular to periplasm
   Thiocyanate CNS [extra_organism] ⇌ Thiocyanate CNS [periplasm]
   Genes: ECW_m0355 or ECW_m1039 or ECW_m1509 or ECW_m2416

219. thymidine transport via diffusion extracellular to periplasm
   Thymidine [extra_organism] ⇌ Thymidine [periplasm]
   Genes: ECW_m0355 or ECW_m1039 or ECW_m1509 or ECW_m2416

220. Thiamine transport via diffusion extracellular to periplasm
   Thiamin [extra_organism] ⇌ Thiamin [periplasm]
   Genes: ECW_m0355 or ECW_m1039 or ECW_m1509 or ECW_m2416

221. phospho L threonine transport via diffusion extracellular to periplasm
   L Threonine O 3 phosphate [extra_organism] ⇌ L Threonine O 3 phosphate [periplasm]
   Genes: ECW_m0355 or ECW_m1039 or ECW_m1509 or ECW_m2416

222. L threonine transport via diffusion extracellular to periplasm
   L Threonine [extra_organism] ⇌ L Threonine [periplasm]
   Genes: ECW_m0355 or ECW_m1039 or ECW_m1509 or ECW_m2416

223. thymine transport via diffusion extracellular to periplasm
   Thymine [extra_organism] ⇌ Thymine [periplasm]
   Genes: ECW_m1509 or ECW_m2416 or ECW_m0355 or ECW_m1039

224. Trimethylamine N oxide transport via diffusion extracellular to periplasm
   Trimethylamine N oxide [extra_organism] ⇌ Trimethylamine N oxide [periplasm]
   Genes: ECW_m0355 or ECW_m1039 or ECW_m1509 or ECW_m2416

225. Trimethylamine transport via diffusion extracellular to periplasm
   trimethylamine [extra_organism] ⇌ trimethylamine [periplasm]
   Genes: ECW_m0355 or ECW_m1039 or ECW_m1509 or ECW_m2416

226. trehalose transport via diffusion extracellular to periplasm
   Trehalose [extra_organism] ⇌ Trehalose [periplasm]
   Genes: ECW_m0355 or ECW_m1039 or ECW_m1509 or ECW_m2416

227. L tryptophan transport via diffusion extracellular to periplasm
   L Tryptophan [extra_organism] ⇌ L Tryptophan [periplasm]
   Genes: ECW_m0355 or ECW_m1039 or ECW_m1509 or ECW_m2416

228. thiosulfate transport via diffusion extracellular to periplasm
   Thiosulfate [extra_organism] ⇌ Thiosulfate [periplasm]
   Genes: ECW_m0355 or ECW_m1039 or ECW_m1509 or ECW_m2416

229. tungstate transport via diffusion extracellular to periplasm
   tungstate [extra_organism] ⇌ tungstate [periplasm]
   Genes: ECW_m2416 or ECW_m1509 or ECW_m0355 or ECW_m1039

230. tyramine transport via diffusion extracellular to periplasm
   Tyramine [extra_organism] ⇌ Tyramine [periplasm]
   Genes: ECW_m0355 or ECW_m1039 or ECW_m1509 or ECW_m2416

231. phopho L tyrosine transport via diffusion extracellular to periplasm
   Phosphotyrosine [extra_organism] ⇌ Phosphotyrosine [periplasm]
   Genes: ECW_m0355 or ECW_m1039 or ECW_m1509 or ECW_m2416

232. L tyrosine transport via diffusion extracellular to periplasm
   L Tyrosine [extra_organism] ⇌ L Tyrosine [periplasm]
   Genes: ECW_m0355 or ECW_m1039 or ECW_m1509 or ECW_m2416

233. UDP N acetyl D glucosamine transport via diffusion extracellular to periplasm
   UDP N acetyl D glucosamine [extra_organism] ⇌ UDP N acetyl D glucosamine [periplasm]
   Genes: ECW_m0355 or ECW_m1039 or ECW_m1509 or ECW_m2416

234. UDP N acetyl D galactosamine transport via diffusion extracellular to periplasm
   UDP N acetyl D galactosamine [extra_organism] ⇌ UDP N acetyl D galactosamine [periplasm]
   Genes: ECW_m0355 or ECW_m1039 or ECW_m1509 or ECW_m2416

235. UDPgalactose transport via diffusion extracellular to periplasm
   UDPgalactose [extra_organism] ⇌ UDPgalactose [periplasm]
   Genes: ECW_m0355 or ECW_m1039 or ECW_m1509 or ECW_m2416

236. UDP D glucuronate transport via diffusion extracellular to periplasm
   UDP D glucuronate [extra_organism] ⇌ UDP D glucuronate [periplasm]
   Genes: ECW_m0355 or ECW_m1039 or ECW_m1509 or ECW_m2416

237. UDPglucose transport via diffusion extracellular to periplasm
   UDPglucose [extra_organism] ⇌ UDPglucose [periplasm]
   Genes: ECW_m0355 or ECW_m1039 or ECW_m1509 or ECW_m2416

238. UMP transport via diffusion extracellular to periplasm
   UMP [extra_organism] ⇌ UMP [periplasm]
   Genes: ECW_m1039 or ECW_m1509 or ECW_m2416 or ECW_m0355

239. uracil transport via diffusion extracellular to periplasm
   Uracil [extra_organism] ⇌ Uracil [periplasm]
   Genes: ECW_m0355 or ECW_m1039 or ECW_m1509 or ECW_m2416

240. Urea transport via diffusion extracellular to periplasm
   Urea [extra_organism] ⇌ Urea [periplasm]
   Genes: ECW_m0355 or ECW_m1039 or ECW_m1509 or ECW_m2416

241. L valine transport via diffusion extracellular to periplasm
   L Valine [extra_organism] ⇌ L Valine [periplasm]
   Genes: ECW_m0355 or ECW_m1039 or ECW_m1509 or ECW_m2416

242. xanthine transport via diffusion extracellular to periplasm
   Xanthine [extra_organism] ⇌ Xanthine [periplasm]
   Genes: ECW_m0355 or ECW_m1039 or ECW_m1509 or ECW_m2416

243. XMP transport via diffusion extracellular to periplasm
   Xanthosine 5' phosphate [extra_organism] ⇌ Xanthosine 5' phosphate [periplasm]
   Genes: ECW_m0355 or ECW_m1039 or ECW_m1509 or ECW_m2416

244. xanthosine transport via diffusion extracellular to periplasm
   Xanthosine [extra_organism] ⇌ Xanthosine [periplasm]
   Genes: ECW_m0355 or ECW_m1039 or ECW_m1509 or ECW_m2416

245. L xylulose transport via diffusion extracellular to periplasm
   L Xylulose [extra_organism] ⇌ L Xylulose [periplasm]
   Genes: ECW_m0355 or ECW_m1039 or ECW_m1509 or ECW_m2416

246. D xylose transport via diffusion extracellular to periplasm
   D Xylose [extra_organism] ⇌ D Xylose [periplasm]
   Genes: ECW_m0355 or ECW_m1039 or ECW_m1509 or ECW_m2416

247. zinc Zn2 transport via diffusion extracellular to periplasm
   Zinc [extra_organism] ⇌ Zinc [periplasm]
   Genes: ECW_m0355 or ECW_m1039 or ECW_m1509 or ECW_m2416

248. cellobiose transport transport via diffusion extracellular to periplasm
   Cellobiose [extra_organism] ⇌ Cellobiose [periplasm]
   Genes: ECW_m0355 or ECW_m1039 or ECW_m1509 or ECW_m2416

249. cellobiose transport via permease
   Cellobiose [periplasm] → Cellobiose [cytosol]
   Genes: ECW_m1663

250. Salicin transport transport via diffusion extracellular to periplasm
   Salicin [extra_organism] ⇌ Salicin [periplasm]
   Genes: ECW_m0355 or ECW_m1039 or ECW_m1509 or ECW_m2416

251. Salicin transport via permease
   Salicin [periplasm] → Salicin [cytosol]
   Genes: ECW_m1663

252. raffinose transport transport via diffusion extracellular to periplasm
   Raffinose [extra_organism] ⇌ Raffinose [periplasm]
   Genes: ECW_m0355 or ECW_m1039 or ECW_m1509 or ECW_m2416

253. D Galactosamine transport transport via diffusion extracellular to periplasm
   D Galactosamine [extra_organism] ⇌ D Galactosamine [periplasm]
   Genes: ECW_m0355 or ECW_m1039 or ECW_m1509 or ECW_m2416

254. 3 hydroxyphenylacetic acid transport via diffusion extracellular to periplasm
   3 Hydroxyphenylacetic acid [extra_organism] ⇌ 3 Hydroxyphenylacetic acid [periplasm]
   Genes: ECW_m0355 or ECW_m1039 or ECW_m1509 or ECW_m2416

255. 4 hydroxyphenylacetic acid transport via diffusion extracellular to periplasm
   4 Hydroxyphenylacetic acid [extra_organism] ⇌ 4 Hydroxyphenylacetic acid [periplasm]
   Genes: ECW_m0355 or ECW_m1039 or ECW_m1509 or ECW_m2416

Subsystem: Transport Outer Membrane Porin